Chorismate biosynthesis in Clavispora lusitaniae (strain ATCC 42720) (Yeast) (Candida lusitaniae)

Class: Metabolic intermediate biosynthesis

Sub-pathway: chorismate from D-erythrose 4-phosphate and phosphoenolpyruvate
Step 2 of 7: Pentafunctional AROM polypeptide, gene ARO1, UniProt C4Y9D5, EC 4.2.3.4, 2.5.1.19, 2.7.1.71, 4.2.1.10, 1.1.1.25
  7-phospho-2-dehydro-3-deoxy-D-arabino-heptonate = 3-dehydroquinate + phosphate [RHEA:21968]
  3-dehydroquinate = 3-dehydroshikimate + H2O [RHEA:21096]
  shikimate + NADP(+) = 3-dehydroshikimate + NADPH + H(+) [RHEA:17737]
  shikimate + ATP = 3-phosphoshikimate + ADP + H(+) [RHEA:13121]
  3-phosphoshikimate + phosphoenolpyruvate = 5-O-(1-carboxyvinyl)-3-phosphoshikimate + phosphate [RHEA:21256]
  Cofactors: Zn(2+)
  Location: Cytoplasm
  Function: The AROM polypeptide catalyzes 5 consecutive enzymatic reactions in prechorismate polyaromatic amino acid biosynthesis.
  Evidence for the pathway: by sequence model
Step 3 of 7: Pentafunctional AROM polypeptide, gene ARO1, UniProt C4Y9D5, EC 4.2.3.4, 2.5.1.19, 2.7.1.71, 4.2.1.10, 1.1.1.25
  7-phospho-2-dehydro-3-deoxy-D-arabino-heptonate = 3-dehydroquinate + phosphate [RHEA:21968]
  3-dehydroquinate = 3-dehydroshikimate + H2O [RHEA:21096]
  shikimate + NADP(+) = 3-dehydroshikimate + NADPH + H(+) [RHEA:17737]
  shikimate + ATP = 3-phosphoshikimate + ADP + H(+) [RHEA:13121]
  3-phosphoshikimate + phosphoenolpyruvate = 5-O-(1-carboxyvinyl)-3-phosphoshikimate + phosphate [RHEA:21256]
  Cofactors: Zn(2+)
  Location: Cytoplasm
  Function: The AROM polypeptide catalyzes 5 consecutive enzymatic reactions in prechorismate polyaromatic amino acid biosynthesis.
  Evidence for the pathway: by sequence model
Step 4 of 7: Pentafunctional AROM polypeptide, gene ARO1, UniProt C4Y9D5, EC 4.2.3.4, 2.5.1.19, 2.7.1.71, 4.2.1.10, 1.1.1.25
  7-phospho-2-dehydro-3-deoxy-D-arabino-heptonate = 3-dehydroquinate + phosphate [RHEA:21968]
  3-dehydroquinate = 3-dehydroshikimate + H2O [RHEA:21096]
  shikimate + NADP(+) = 3-dehydroshikimate + NADPH + H(+) [RHEA:17737]
  shikimate + ATP = 3-phosphoshikimate + ADP + H(+) [RHEA:13121]
  3-phosphoshikimate + phosphoenolpyruvate = 5-O-(1-carboxyvinyl)-3-phosphoshikimate + phosphate [RHEA:21256]
  Cofactors: Zn(2+)
  Location: Cytoplasm
  Evidence for the pathway: by sequence model
Step 5 of 7: Pentafunctional AROM polypeptide, gene ARO1, UniProt C4Y9D5, EC 4.2.3.4, 2.5.1.19, 2.7.1.71, 4.2.1.10, 1.1.1.25
  7-phospho-2-dehydro-3-deoxy-D-arabino-heptonate = 3-dehydroquinate + phosphate [RHEA:21968]
  3-dehydroquinate = 3-dehydroshikimate + H2O [RHEA:21096]
  shikimate + NADP(+) = 3-dehydroshikimate + NADPH + H(+) [RHEA:17737]
  shikimate + ATP = 3-phosphoshikimate + ADP + H(+) [RHEA:13121]
  3-phosphoshikimate + phosphoenolpyruvate = 5-O-(1-carboxyvinyl)-3-phosphoshikimate + phosphate [RHEA:21256]
  Cofactors: Zn(2+)
  Location: Cytoplasm
  Evidence for the pathway: by sequence model
Step 6 of 7: Pentafunctional AROM polypeptide, gene ARO1, UniProt C4Y9D5, EC 4.2.3.4, 2.5.1.19, 2.7.1.71, 4.2.1.10, 1.1.1.25
  7-phospho-2-dehydro-3-deoxy-D-arabino-heptonate = 3-dehydroquinate + phosphate [RHEA:21968]
  3-dehydroquinate = 3-dehydroshikimate + H2O [RHEA:21096]
  shikimate + NADP(+) = 3-dehydroshikimate + NADPH + H(+) [RHEA:17737]
  shikimate + ATP = 3-phosphoshikimate + ADP + H(+) [RHEA:13121]
  3-phosphoshikimate + phosphoenolpyruvate = 5-O-(1-carboxyvinyl)-3-phosphoshikimate + phosphate [RHEA:21256]
  Cofactors: Zn(2+)
  Location: Cytoplasm
  Function: The AROM polypeptide catalyzes 5 consecutive enzymatic reactions in prechorismate polyaromatic amino acid biosynthesis.
  Evidence for the pathway: by sequence model
